trimethylamine
Homo sapiens, Comparative Toxicogenomics Database, MeSH C023336

Trimethylamine results in increased activity of protein:
- TAAR5 (PMID 23393561)

Interactions in context:
- FMO3 gene polymorphism affects the metabolism of trimethylamine (PMID 17050781, 17142560)
- FMO3 protein results in increased metabolism of trimethylamine (PMID 12214664, 17050781, 17142560)
- FMO3 protein results in increased oxidation of trimethylamine (PMID 11414682)
- FMO3 results in increased oxidation of trimethylamine (PMID 16601883)
- MTARC1 protein results in increased chemical synthesis of trimethylamine (PMID 29856598)
- [MTARC1 protein results in increased reduction of trimethyloxamine] which results in increased chemical synthesis of trimethylamine (PMID 29856598)

Effects on cell and tissue processes:
- [Methotrexate affects amine metabolic process] which results in increased abundance of trimethylamine, in Lymphocytes, Cell Line, Tumor (PMID 36531023)
- [[Vehicle Emissions results in increased abundance of Air Pollutants] which affects metabolic process] which results in decreased abundance of trimethylamine, in Plasma (PMID 38136241)
